MNXR115588: 3OHSTEROXRED-RXN.c

Reaction: 12alpha-hydroxy-3-oxocholan-24-oyl-CoA + NADH + H(+) = deoxycholoyl-CoA + NAD(+)
Mass and charge balanced.
Compounds:
- 12alpha-hydroxy-3-oxocholan-24-oyl-CoA (MNXM10099; chebi:136701), C45H68N7O19P3S, charge -4, SMILES C[C@H](CCC(=O)SCCNC(=O)CCNC(=O)[C@H](O)C(C)(C)COP(=O)([O-])OP(=O)([O-])OC[C@H]1O[C@@H](N2C=NC3=C2N=CN=C3N)[C@H](O)[C@@H]1OP(=O)([O-])[O-])[C@H]1CC[C@H]2[C@@H]3CC[C@@H]4CC(=O)CC[C@]4(C)[C@H]3C[C@H](O)[C@]12C
- NADH (MNXM10; chebi:57945), C21H27N7O14P2, charge -2, SMILES NC(=O)C1=CN([C@@H]2O[C@H](COP(=O)([O-])OP(=O)([O-])OC[C@H]3O[C@@H](N4C=NC5=C4N=CN=C5N)[C@H](O)[C@@H]3O)[C@@H](O)[C@H]2O)C=CC1
- H(+) (MNXM1; mnx:PROTON), H, charge 1, SMILES [H+]
- deoxycholoyl-CoA (MNXM1104465; chebi:58810), C45H70N7O19P3S, charge -4, SMILES C[C@H](CCC(=O)SCCNC(=O)CCNC(=O)[C@H](O)C(C)(C)COP(=O)([O-])OP(=O)([O-])OC[C@H]1O[C@@H](N2C=NC3=C2N=CN=C3N)[C@H](O)[C@@H]1OP(=O)([O-])[O-])[C@H]1CC[C@H]2[C@@H]3CC[C@@H]4C[C@H](O)CC[C@]4(C)[C@H]3C[C@H](O)[C@]12C
- NAD(+) (MNXM8; chebi:57540), C21H26N7O14P2, charge -1, SMILES NC(=O)C1=CC=C[N+]([C@@H]2O[C@H](COP(=O)([O-])OP(=O)([O-])OC[C@H]3O[C@@H](N4C=NC5=C4N=CN=C5N)[C@H](O)[C@@H]3O)[C@@H](O)[C@H]2O)=C1
EC numbers: 1.1.1.395 (3alpha-hydroxybile acid CoA 3-dehydrogenase)

The same reaction in each source database:
- MetaCyc 3OHSTEROXRED-RXN: deoxycholoyl-CoA + NAD+ <= 12alpha-hydroxy-3-oxocholan-24-oyl-CoA + NADH + H+
- Rhea 52592: deoxycholoyl-CoA + NAD(+) = 12alpha-hydroxy-3-oxocholan-24-oyl-CoA + NADH + H(+)
- ModelSEED rxn18916 (3OHSTEROXRED-RXN.c): NADH + H+ + 3-oxo-deoxycholyl-CoA = NAD + Deoxycholoyl-CoA
